Caption: Model of the regulatory pathway of RpoE-mediated cationic antimicrobial peptide-dependent signaling in E. coli K1.
Paper: RpoE Facilitates Stress-Resistance, Invasion, and Pathogenicity of Escherichia coli K1. Yu Fan, et al. Microorganisms. 2022 May;10(5):879. PMC9147696, F8
Pathway figure: RpoE Facilitates Stress-Resistance, Invasion, and Pathogenicity of Escherichia coli K1
